A KEGG ortholog group

## Functional classification
KEGG Orthology (KO) > Brite Hierarchies > Protein families: signaling and cellular processes > Glycosaminoglycan binding proteins
Glycosaminoglycan binding proteins > Hyaluronan > Extracellular matrix or blood plasma proteins

Name of this ortholog: tumor necrosis factor-inducible gene 6 protein
KEGG ortholog K19018
Symbol: TNFAIP6, TSG6

## Genes in model organisms
Homo sapiens (human): TNFAIP6
Mus musculus (house mouse): Tnfaip6
Rattus norvegicus (rat): Tnfaip6
Danio rerio (zebrafish): tnfaip6

## References
Wisniewski HG and Vilcek J. TSG-6: an IL-1/TNF-inducible protein with anti-inflammatory activity. Cytokine Growth Factor Rev 8:143-56 (1997) PMID:9244409
Milner CM and Day AJ. TSG-6: a multifunctional protein associated with inflammation. J Cell Sci 116:1863-73 (2003) doi:10.1242/jcs.00407
